A human disease entry

Genes:
* SOX5 (SRY-box transcription factor 5)

Name of this disease: Lamb-Shaffer syndrome
KEGG disease H02156
Also called: 12p12.1 microdeletion syndrome
Category: Chromosomal abnormality

Lamb-Shaffer syndrome is a neurodevelopmental disorder characterized by developmental delay, mild to moderate intellectual disability, speech delay, and mild characteristic facial appearance. It is caused by haploinsufficiency of SOX5 at 12p12.1. SOX5 encodes a transcription factor involved in the regulation of chondrogenesis and the development of the nervous system.

Classification:
* Human diseases in ICD-11 classification > 20 Developmental anomalies > Chromosomal anomalies, excluding gene mutations > LD44  Deletions of the autosomes

Cross-references:
* ICD-11: LD44.C1
* MeSH: D065886
* OMIM: 616803

References:
* Lamb AN et al. Haploinsufficiency of SOX5 at 12p12.1 is associated with developmental delays with prominent language delay, behavior problems, and mild dysmorphic features. Hum Mutat 33:728-40 (2012) doi:10.1002/humu.22037
* Fukushi D et al. Clinical and genetic characterization of a patient with SOX5 haploinsufficiency caused by a de novo balanced reciprocal translocation. Gene 655:65-70 (2018) doi:10.1016/j.gene.2018.02.049
* Nesbitt A et al. Exome sequencing expands the mechanism of SOX5-associated intellectual disability: A case presentation with review of sox-related disorders. Am J Med Genet A 167A:2548-54 (2015) doi:10.1002/ajmg.a.37221
